MNXR200617: reaction in the MetaNetX namespace

Reaction: UDP + H. pylori core oligosaccharide-lipid A + H(+) = UDP-alpha-D-glucose + beta-D-Gal-(1->7)-alpha-D,D-Hep-(1->2)-alpha-L,D-Hep-(1->3)-alpha-L,D-Hep-(1->5)-tetra-acylated lipid A (H. pylori)
Mass and charge balanced.
Compounds:
- UDP (MNXM1102128; chebi:58223), C9H11N2O12P2, charge -3, SMILES O=C1C=CN([C@@H]2O[C@H](COP(=O)([O-])OP(=O)([O-])[O-])[C@@H](O)[C@H]2O)C(=O)N1
- H. pylori core oligosaccharide-lipid A (MNXM1560174; metacycM:CPD2DNV-18), C123H225N3O54P, charge -1, SMILES CCCCCCCCCCCCCCCCCC(=O)O[C@H](CCCCCCCCCCCCC)CC(=O)N[C@H]1[C@H](OC[C@H]2O[C@H](OP(=O)([O-])OCC[NH3+])[C@H](NC(=O)C[C@H](O)CCCCCCCCCCCCCCC)[C@@H](OC(=O)C[C@H](O)CCCCCCCCCCCCC)[C@@H]2O)O[C@H](CO[C@]2(C(=O)[O-])C[C@@H](O)[C@@H](O[C@H]3O[C@H]([C@@H](O)CO)[C@@H](O)[C@H](O[C@H]4O[C@H]([C@H](O)CO)[C@@H](O)[C@H](O)[C@@H]4O[C@H]4O[C@H]([C@H](O)CO[C@@H]5O[C@H](CO)[C@H](O[C@H]6O[C@H](CO)[C@@H](O)[C@H](O)[C@H]6O)[C@H](O)[C@H]5O)[C@@H](O)[C@H](O)[C@@H]4O)[C@@H]3O)[C@@H]([C@H](O)CO)O2)[C@@H](O)[C@@H]1O
- H(+) (MNXM1; mnx:PROTON), H, charge 1, SMILES [H+]
- UDP-alpha-D-glucose (MNXM1364019; chebi:58885), C15H22N2O17P2, charge -2, SMILES O=C1C=CN([C@@H]2O[C@H](COP(=O)([O-])OP(=O)([O-])O[C@H]3O[C@H](CO)[C@@H](O)[C@H](O)[C@H]3O)[C@@H](O)[C@H]2O)C(=O)N1
- beta-D-Gal-(1->7)-alpha-D,D-Hep-(1->2)-alpha-L,D-Hep-(1->3)-alpha-L,D-Hep-(1->5)-tetra-acylated lipid A (H. pylori) (MNXM1560173; metacycM:CPD2DNV-17), C117H215N3O49P, charge -1, SMILES CCCCCCCCCCCCCCCCCC(=O)O[C@H](CCCCCCCCCCCCC)CC(=O)N[C@H]1[C@H](OC[C@H]2O[C@H](OP(=O)([O-])OCC[NH3+])[C@H](NC(=O)C[C@H](O)CCCCCCCCCCCCCCC)[C@@H](OC(=O)C[C@H](O)CCCCCCCCCCCCC)[C@@H]2O)O[C@H](CO[C@]2(C(=O)[O-])C[C@@H](O)[C@@H](O[C@H]3O[C@H]([C@@H](O)CO)[C@@H](O)[C@H](O[C@H]4O[C@H]([C@H](O)CO)[C@@H](O)[C@H](O)[C@@H]4O[C@H]4O[C@H]([C@H](O)CO[C@@H]5O[C@H](CO)[C@H](O)[C@H](O)[C@H]5O)[C@@H](O)[C@H](O)[C@@H]4O)[C@@H]3O)[C@@H]([C@H](O)CO)O2)[C@@H](O)[C@@H]1O
EC numbers: 2.4.1

The same reaction in each source database:
- MetaCyc RXN2DNV-17: UDP-alpha-D-glucose + beta-D-Gal-(1->7)-alpha-D,D-Hep-(1->2)-alpha-L,D-Hep-(1->3)-alpha-L,D-Hep-(1->5)-tetra-acylated lipid A (H. pylori) => H. pylori core oligosaccharide-lipid A + UDP + H+
